choline degradation II

Organisms with evidence: Arthrobacter globiformis, Aspergillus fumigatus A1163
Source: MetaCyc
The source copy stores no step order; order and directions below are inferred from shared metabolites.

Identifier: PWY-3721
Pathway class: Choline Degradation
Part of: choline degradation IV
Expected taxonomic range: Fungi; Actinobacteria

Reactions in order:
1. choline + oxygen => betaine aldehyde + hydrogen peroxide (EC 1.1.3.17; CHOLINE-OXIDASE-RXN)
   enzyme: choline oxidase [Arthrobacter globiformis], encoded by codA (Q7X2H8)
   enzyme: choline oxidase [Aspergillus fumigatus A1163], encoded by CHOA (B0YA55); cofactors: FAD; located in cytosol
2. betaine aldehyde + H2O <=> betaine aldehyde hydrate (RXN-6268; spontaneous)
3. reaction without a stored equation (RXN-23577)

Genes (2): codA, CHOA
